Causal activity model. Organism: Homo sapiens.

1. protein-lysine-acetyltransferase activity, enabled by EP300 [PMID 16337145]
   input: ZNF76 [PMID 16337145]
   part of: negative regulation of transcription by RNA polymerase II [PMID 16337145]
   removes input for (-) step 2 (PIAS1 SUMO ligase activity) [PMID 16337145]
2. SUMO ligase activity, enabled by PIAS1 [PMID 15280358]
   input: ZNF76 [PMID 15280358]
   part of: positive regulation of transcription initiation by RNA polymerase II [PMID 15280358]
   directly negatively regulates (-) step 3 (ZNF76 DNA-binding transcription repressor activity, RNA polymerase II-specific) [PMID 15280358]
3. DNA-binding transcription repressor activity, RNA polymerase II-specific, enabled by ZNF76 [PMID 15280358]
   occurs in: chromatin [PMID 15280358]
   part of: negative regulation of transcription by RNA polymerase II [PMID 15280358]
   directly negatively regulates (-) step 4 (TBP RNA polymerase II general transcription initiation factor activity) [PMID 15280358]
4. RNA polymerase II general transcription initiation factor activity, enabled by TBP [PMID 33795473]
   occurs in: chromatin [PMID 27007846]
   part of: positive regulation of transcription initiation by RNA polymerase II [PMID 33795473]

Gene products: EP300, PIAS1, TBP, ZNF76

Model: Acetylation of ZNF76 by EP300 prevents sumoylation of ZNF76 by PIAS1 (Human).